Pathway: heme O biosynthesis
Organism: Staphylococcus aureus (strain JH9)

Class: Porphyrin-containing compound metabolism

Sub-pathway: heme O from protoheme
Step 1 of 1: Protoheme IX farnesyltransferase, gene ctaB (SaurJH9_1176), UniProt A5IS03, EC 2.5.1.141
  heme b + (2E,6E)-farnesyl diphosphate + H2O = Fe(II)-heme o + diphosphate [RHEA:28070]
  Location: Cell membrane; Multi-pass membrane protein
  Function: Converts heme B (protoheme IX) to heme O by substitution of the vinyl group on carbon 2 of heme B porphyrin ring with a hydroxyethyl farnesyl side group.
  Evidence for the pathway: by sequence model
